Pax5 (MGI:MGI:97489)
GO-CAM causal activity model. Organism: Mus musculus.

Annotated activities:
- Pax5 has DNA binding [PMID 16618805]
- Pax5 has DNA-binding transcription factor activity [PMID 14594818]
- Pax5 acts causally upstream of or within positive regulation of transcription by RNA polymerase II (input Rag2) [PMID 15094381]
- Pax5 acts causally upstream of or within regulation of DNA-templated transcription [PMID 14594818]
- Pax5 acts causally upstream of or within lateral ventricle development [PMID 23349049]
- Pax5 acts causally upstream of or within embryonic cranial skeleton morphogenesis [PMID 23349049]
- Pax5 acts causally upstream of or within negative regulation of transcription by RNA polymerase II (input Flt3) [PMID 16618805]
- Pax5 acts causally upstream of or within adult behavior [PMID 23349049]
- Pax5 acts causally upstream of or within cerebral cortex development [PMID 23349049]
- Pax5 acts causally upstream of or within skeletal muscle cell differentiation [PMID 22147266]
- Pax5 acts causally upstream of or within negative regulation of transcription by RNA polymerase II (input Csf1r) [PMID 15258579]
- Pax5 acts causally upstream of or within animal organ morphogenesis [PMID 10197584]
- Pax5 acts causally upstream of or within negative regulation of transcription by RNA polymerase II (input Notch1) [PMID 15258579]
Other statements:
- Pax5 (located in nucleus) [PMID 14594818]
- Pax5 (part of transcription regulator complex) [PMID 10197584]